Curated chemical-gene interactions, Comparative Toxicogenomics Database
Organism: Rattus norvegicus

Interactions in context:
- the compound inhibits the reaction [Testosterone results in increased cleavage of CASP3 protein] (PMID 24658017)
- the compound inhibits the reaction [Hydrogen Peroxide results in increased expression of DDIT3 protein] (PMID 22934841)
- the compound inhibits the reaction [Testosterone results in increased expression of FASLG mRNA] (PMID 24658017)
- ebselen inhibits the reaction [the compound results in increased phosphorylation of and results in increased activity of MAPK1 protein] (PMID 20495008)
- the compound results in increased phosphorylation of and results in increased activity of MAPK1 protein (PMID 20495008)
- ebselen inhibits the reaction [the compound results in increased phosphorylation of and results in increased activity of MAPK3 protein] (PMID 20495008)
- the compound results in increased phosphorylation of and results in increased activity of MAPK3 protein (PMID 20495008)
- the compound inhibits the reaction [Doxorubicin results in increased expression of SOD2 protein] (PMID 19286953)
- the compound inhibits the reaction [Testosterone results in increased expression of TNF mRNA] (PMID 24658017)

Effects on cell and tissue processes:
- the compound inhibits the reaction [Hydrogen Peroxide results in increased positive regulation of apoptotic process], in Cerebral Cortex, Neurons, Cells, Cultured (PMID 22934841)
- the compound inhibits the reaction [Hydrogen Peroxide results in increased positive regulation of necrotic cell death], in Cerebral Cortex, Neurons, Cells, Cultured (PMID 22934841)
- the compound inhibits the reaction [[Metformin affects reactive oxygen species metabolic process] which results in increased abundance of Reactive Oxygen Species], in Insulin-Secreting Cells, Cell Line, Tumor, Mitochondria (PMID 35199402)

Compound: tetrakis(N-methyl-4-pyridiniumyl)porphine manganese(III) complex (MeSH C050950)
